MNXR105418: (9Z)-hexadecenoyl-l-carnitine:carnitine antiport (Cytosol to mitochondira)

Reaction: (R)-carnitine [side 1] + Hexadecenoyl carnitine [side 2] = (R)-carnitine [side 2] + Hexadecenoyl carnitine [side 1]
Mass and charge balanced. Transport between compartments.

The same reaction in each source database:
- BiGG CARN1619Zt_m ((9Z)-hexadecenoyl-l-carnitine:carnitine antiport (Cytosol to mitochondira)): L-Carnitine [cytosol] + Hexadecenoyl carnitine [mitochondrion] = L-Carnitine [mitochondrion] + Hexadecenoyl carnitine [cytosol]
- BiGG r1000 (Facilitated diffusion): Hexadecenoyl carnitine [cytosol] + L-Carnitine [endoplasmic reticulum] = L-Carnitine [cytosol] + Hexadecenoyl carnitine [endoplasmic reticulum]
